Pathway figure: Cell Cycle Progression by Growth Factor-Induced Cell Signaling
Paper: Regulation of Cell Cycle Progression by Growth Factor-Induced Cell Signaling. Zhixiang Wang. Cells. 2021 Dec;10(12):3327. PMC8699227, F7
Candidate Homo sapiens genes, from OCR of the figure and alias matching: ELK1, CDK4, PTEN

Caption: Regulation of cell cycle progression in G1 phase by GF-induced activation of PI3K/Akt signaling pathway.
